Curated chemical-gene interactions, Comparative Toxicogenomics Database
Organism: Mus musculus

The compound results in decreased expression of mRNA:
- Cyp19a1 (PMID 29029336)

Interactions in context:
- the compound results in increased expression of and results in increased activity of CASP3 protein (PMID 29029336)

Effects on cell and tissue processes:
- the compound results in increased activation of cysteine-type endopeptidase activity, in Seminiferous Tubules (PMID 29029336)
- the compound results in increased apoptotic chromosome condensation, in Seminiferous Tubules, Germ Cells (PMID 29029336)
- the compound results in increased negative regulation of estradiol secretion, in Testis (PMID 29029336)
- the compound results in increased negative regulation of testosterone biosynthetic process, in Testis (PMID 29029336)
- the compound results in increased negative regulation of testosterone secretion, in Testis (PMID 29029336)
- the compound results in decreased seminiferous tubule development, in Seminiferous Tubules (PMID 29029336)
- the compound results in decreased spermatogenesis, in Testis (PMID 29029336)

Compound: Endocrine Disruptors (MeSH D052244)
